Riboflavin biosynthesis in Streptococcus pneumoniae (strain JJA)

Class: Cofactor biosynthesis

Sub-pathway: riboflavin from 2-hydroxy-3-oxobutyl phosphate and 5-amino-6-(D-ribitylamino)uracil
Step 1 of 2: 6,7-dimethyl-8-ribityllumazine synthase, gene ribH (SPJ_0192), UniProt C1CBX9, EC 2.5.1.78
  (2S)-2-hydroxy-3-oxobutyl phosphate + 5-amino-6-(D-ribitylamino)uracil = 6,7-dimethyl-8-(1-D-ribityl)lumazine + phosphate + 2 H2O + H(+) [RHEA:26152]
  Function: Catalyzes the formation of 6,7-dimethyl-8-ribityllumazine by condensation of 5-amino-6-(D-ribitylamino)uracil with 3,4-dihydroxy-2-butanone 4-phosphate. This is the penultimate step in the biosynthesis of riboflavin.
  Evidence for the pathway: by sequence model
